bromodomain testis-specific protein
KEGG ortholog K11724
Symbol: BRDT

[Diseases]
Spermatogenic failure (H01282)

[Functional classification]
KEGG Orthology (KO) > Brite Hierarchies > Protein families: metabolism > Protein kinases
KEGG Orthology (KO) > Brite Hierarchies > Protein families: genetic information processing > Chromosome and associated proteins
Protein kinases > Serine/threonine kinases: Other > BRD family [OT]
Chromosome and associated proteins > Eukaryotic type > Chromatin remodeling factors > Other chromatin remodeling factors

[Genes in model organisms]
Homo sapiens (human): BRDT
Mus musculus (house mouse): Brdt
Danio rerio (zebrafish): brdt

[References]
Pivot-Pajot C et al. Acetylation-dependent chromatin reorganization by BRDT, a testis-specific bromodomain-containing protein. Mol Cell Biol 23:5354-65 (2003) doi:10.1128/MCB.23.15.5354-5365.2003
